Pathway figure: Molecular Mechanisms of Functional Adrenocortical Adenoma and Carcinoma: Genetic Characterization and Intracellular Signaling Pathway
Paper: Molecular Mechanisms of Functional Adrenocortical Adenoma and Carcinoma: Genetic Characterization and Intracellular Signaling Pathway. Hiroki Shimada, et al. Biomedicines. 2021 Aug;9(8):892. PMC8389593, F3
Automatic matches of the figure's words to Homo sapiens gene names (unchecked): GSK3B, CYP11B2, LRP6

Caption: Mutation of CTNNB1 gene in APA. Mutations in β-catenin have been reported to activate the pathway independent from cell membrane depolarization in APA. (A) Normal adrenal β-catenin pathway. (B) Gene mutation in adrenal β-catenin pathway. β-catenin accumulates intracellularly when Wnt binds to Frizzled and induces the expression of downstream genes. β-catenin mutations cause Wnt-independent accumulation of β-catenin without degradation. Mutations in β-catenin cause it to accumulate in a Wnt-independent manner. As a result, it induces cell proliferation by activating downstream genes including AXIN2 and other cell proliferation-related genes. AXIN2 is β-catenin regulator via GSK3B. On the other hand, it has been suggested that β-catenin induces the expression of NR4A family proteins and affects CYP11B2 gene expression.
